Relations of Homo sapiens HSP90AB3P in Comparative Toxicogenomics Database, through Pathway Commons

HSP90AB3P is affected by 1-chloro-2,4-dinitrobenzene; Lactic Acid [PMID 30851411].